Caption: ACE signaling pathway and ACE-mediated physiological responses. Taken from Santos, R. A. S., Ferreira, A. J., Verano-Braga, T., et al., J. Endocrinol. 216, R1-R17, 2013.
Paper: SARS-CoV-2, Early Entry Events. James P. Chambers, et al. J Pathog. 2020;2020:9238696. PMC7707962, F3
Pathway figure: ACE signaling pathway and ACE-mediated physiological responses
